Wnt signaling pathway and its key components
The cellular story of dishevelleds. Anja Kafka, et al. Croat Med J. 2014 Oct;55(5):459-46667. PMC4228291, F1

Wnt signaling pathway and its key components. (A) In the absence of Wnt, beta-catenin destruction complex consisting of AXIN1, adenomatous polyposis coli (APC), casein kinase 1 (CK1), and glycogen synthase kinase 3 beta (GSK3β) is formed. This results in beta-catenin phosphorylation, ubiquitination, and degradation in the proteasome. (B) Binding of Wnt ligands to receptor complex consisting of Frizzled (Fz) and low density lipoprotein receptor-related protein 5 and 6 (LRP5/6) results in recruitment of DVL to the membrane by binding to Fz and AXIN. This disables the formation of beta-catenin destruction complex, allowing beta-catenin to accumulate in the nucleus where it activates Wnt target genes upon binding to lymphoid enhancer factor/ T cell factor (LEF/TCF).

Candidate Homo sapiens genes, from OCR of the figure and alias matching: LRP6, LRP5, APC, CTNNB1
Candidate Mus musculus genes, from OCR of the figure and alias matching: Lrp6, Lrp5, Apc, Ctnnb1
